Curated chemical-gene interactions, Comparative Toxicogenomics Database
Organism: organism not stated

The compound results in increased expression of:
- DDIT4 (PMID 24764117)

Interactions in context:
- ADCYAP1 protein results in decreased susceptibility to the compound (PMID 23500093)
- ADCYAP1 results in decreased susceptibility to the compound (PMID 29604313)
- SPP1 protein results in decreased susceptibility to the compound (PMID 20626561)

Effects on cell and tissue processes:
- Melatonin inhibits the reaction [the compound results in increased apoptotic process] (PMID 10082807)
- NNMT protein inhibits the reaction [the compound results in increased cell death], in Neurons, Cell Line, Tumor (PMID 23868305)
- the compound results in increased positive regulation of neuron death, in Dopaminergic Neurons (PMID 25631236)

Compound: Oxidopamine (MeSH D016627)
